Organism: Homo sapiens
Location: Endosome membrane; Multi-pass membrane protein
General function: Involved in transporter activity
Specific function: Important in metal transport, in particular iron. Can also transport manganese, cobalt, cadmium, nickel, vanadium and lead. Involved in apical iron uptake into duodenal enterocytes. Involved in iron transport from acidified endosomes into the cytoplasm of erythroid precursor cells. May play an important role in hepatic iron accumulation and tissue iron distribution
Domains: Nramp (PF01566)

## Associated metabolites
Fe2+

## Gene Ontology
Component: cell part; membrane
Function: transporter activity
Process: establishment of localization; transport

## References
PMID 14702039, PMID 15489334, PMID 16959974, PMID 9464519, PMID 9790986, PMID 9642100, PMID 12209011, PMID 7613023, PMID 17109629, PMID 17293870, PMID 18776082, PMID 19706893, PMID 15459009, PMID 16160008, PMID 16439678

Protein: Natural resistance-associated macrophage protein 2 (gene SLC11A2, UniProt P49281, HMDBP02405, locus 12q13); also called DMT-1, Divalent cation transporter 1, Divalent metal transporter 1, NRAMP 2